MNXR174983: ATP phosphohydrolase (vitamin B12-importing)

Reaction: H(+) [side 1] + ADP [side 1] + hydroxycobalamin [side 1] + phosphate [side 1] = ATP [side 1] + hydroxycobalamin [side 2] + H2O [side 1]
Mass and charge balanced. Transport between compartments.
Compounds:
- H(+) (MNXM1; mnx:PROTON), H, charge 1, SMILES [H+]
- ADP (MNXM40333; chebi:456216), C10H12N5O10P2, charge -3, SMILES NC1=NC=NC2=C1N=CN2[C@@H]1O[C@H](COP(=O)([O-])OP(=O)([O-])[O-])[C@@H](O)[C@H]1O
- hydroxycobalamin (MNXM732679; seedM:cpd26049), C62H90CoN13O15P, charge -3, SMILES CC1=CC2=C(C=C1C)N1->[Co-3]345(O)N6C7=C(C)C8=N->3C(=CC3=N->4C(=C(C)C4=N->5[C@@](C)([C@@H]6[C@H](CC(N)=O)[C@@]7(C)CCC(=O)NC[C@@H](C)OP(=O)(O)OC5C(O)[C@@H](N2C=1)O[C@H]5CO)[C@@](C)(CC(N)=O)[C@@H]4CCC(N)=O)[C@@](C)(CC(N)=O)[C@@H]3CCC(N)=O)C(C)(C)[C@@H]8CCC(N)=O
- phosphate (MNXM9; chebi:43474), HO4P, charge -2, SMILES [H]OP(=O)([O-])[O-]
- ATP (MNXM3; chebi:30616), C10H12N5O13P3, charge -4, SMILES NC1=NC=NC2=C1N=CN2[C@@H]1O[C@H](COP(=O)([O-])OP(=O)([O-])OP(=O)([O-])[O-])[C@@H](O)[C@H]1O
- H2O (WATER; mnx:WATER), H2O, charge 0, SMILES [H]O[H]
EC numbers: 3.6.3.33 (Transferred entry: 7.6.2.8)

The same reaction in each source database:
- ModelSEED rxn18676 (ATP phosphohydrolase (vitamin B12-importing); 3.6.3.33-RXN.ce.metaexp.CPD0-1256_CPD0-1256; vitamin B12-transporting ATPase): H2O [inside] + ATP [inside] + hydroxycobalamin [outside] = ADP [inside] + Phosphate [inside] + H+ [inside] + hydroxycobalamin [inside]
